Intriguing Role of TLR Accessory Molecules in Cardiovascular Health and Disease
The Intriguing Role of TLR Accessory Molecules in Cardiovascular Health and Disease. Taisiya Bezhaeva, et al. Front Cardiovasc Med. 2022;9:820962. PMC8884272, F1

Membrane TLRs and their accessory molecules. Cell surface TLR1, TLR2, TLR4, and TLR6 are essential for the recognition of exogenous and endogenous ligands. TLR1/2, TLR2/6 heterodimers and TLR4/TLR4 homodimer utilize MyD88-dependent pathway to control inflammatory responses via activation of NF-κB and AP-1 transcription factors, endosomal TLR4 activates TRAM/TRIF-dependent pathway resulting in type I IFN responses. CD36 induces the assembly of the TLR4/6 and TLR2/6 heterodimers. CD14 can be secreted as a soluble molecule (sCD14) or a membrane bound protein (mCD14) and is involved in ligand delivery to several TLRs. LPS-binding protein (LBP) binds to lipopolysaccharide (LPS) and presents it to CD14. MD2 is necessary for TLR4 to bind to LPS and homodimerize. RP105-MD1 complex has a structural similarity to TLR4-MD2 and exerts dual regulatory activity on TLR4 and TLR2 -regulated inflammatory response. Dectin-1 facilitates TLR2 signaling whereas TRIL interacts with ligands to activate TLR4 signaling. Vitronectin enhances TLR2 and TLR4-mediated responses. Created with BioRender.com.

Automatic matches of the figure's words to Homo sapiens gene names (unchecked): LBP, TRIL, CD36, TLR4, TBK1, TRAF3, IRF3, TLR6, HTT, MYD88, IRAK1, IRAK4, TRAF6, TAB2, TAB3, TLR1, TLR2, VTN
